Pathway figure: WNK/SPAK/CCC signaling pathway in cell volume homeostasis
Paper: Physiological Processes Modulated by the Chloride-Sensitive WNK-SPAK/OSR1 Kinase Signaling Pathway and the Cation-Coupled Chloride Cotransporters. Adrián Rafael Murillo-de-Ozores, et al. Front Physiol. 2020;11:585907. PMC7606576, F3
Text mining of the figure suggests these Homo sapiens genes: WNK1, WNK3, OSR1
Text mining of the figure suggests these Mus musculus genes: Wnk1, Wnk3, Osr1

Caption: The WNK/SPAK/CCC signaling pathway in cell volume homeostasis. Changes in extracellular osmolarity induce cell shrinkage or swelling. Hypertonic stress with higher extracellular solute concentrations will induce water loss and cell shrinkage. This activates the regulatory volume increase (RVI) response, in which influx of Na+, K+, and Cl– ions is stimulated to restore normal cell volume. On the contrary, lower extracellular solute concentrations (hypotonic stress) will induce water molecules entry and swelling, activating the regulatory volume decrease (RVD) response, in which K+ and Cl– efflux is stimulated, followed by water loss and cell volume restoration. Transport proteins involved in RVI include the NKCC1 (green) cotransporter that is phosphorylated and activated by the SPAK and OSR1 kinases, which in turn are activated by phosphorylation mediated by the volume-sensitive kinases WNK1 and WNK3. The KCC cotransporters (orange) are inhibited by WNK-SPAK/OSR1-mediated phosphorylation. During RVD, KCCs and NKCC1 are dephosphorylated by phosphatases, which results in net K+ and Cl– efflux.
